Sf3b4: innate immunity interactions
Curated in InnateDB. Organism: Mus musculus.

Complex of 5 interactors (physical association; Clec4e dna). coimmunoprecipitation, T cell, hybridoma cell line, PMID 18776906